Curated chemical-gene interactions, Comparative Toxicogenomics Database
Organism: Danio rerio

The compound results in increased expression of mRNA:
- bbox1, btg2, ccn2a, ccr9a, cyp1a, fosab, foxq1a, ier2a, junba, junbb, kcnj1a.6, lgals2a, sik1, tcima, TNF (PMID 37182464)
- cyp1b1, fas, nfe2l2a, sod1, sod2 (PMID 38311157)

The compound results in decreased expression of mRNA:
- f7, il1b, irf7, klf10, nr0b2a (PMID 37182464)
- cry3a, per1a, per3 (PMID 37406704)

The compound binds to protein:
- AHR (PMID 38311157)

The compound results in increased phosphorylation of protein:
- tp53 (PMID 38311157)

Interactions in context:
- AHR2 results in increased susceptibility to the compound (PMID 38311157)
- 2-methyl-2H-pyrazole-3-carboxylic acid (2-methyl-4-o-tolylazophenyl)amide inhibits the reaction [the compound results in increased expression of CYP1B1 mRNA] (PMID 38311157)
- 2-methyl-2H-pyrazole-3-carboxylic acid (2-methyl-4-o-tolylazophenyl)amide inhibits the reaction [the compound results in increased expression of FAS mRNA] (PMID 38311157)
- 2-phenylacetylenesulfonamide inhibits the reaction [the compound results in increased expression of FAS mRNA] (PMID 38311157)
- 2-methyl-2H-pyrazole-3-carboxylic acid (2-methyl-4-o-tolylazophenyl)amide inhibits the reaction [the compound results in increased expression of NFE2L2A mRNA] (PMID 38311157)
- Acetylcysteine inhibits the reaction [the compound results in increased expression of NFE2L2A mRNA] (PMID 38311157)
- 2-methyl-2H-pyrazole-3-carboxylic acid (2-methyl-4-o-tolylazophenyl)amide inhibits the reaction [the compound results in increased expression of SOD1 mRNA] (PMID 38311157)
- Acetylcysteine inhibits the reaction [the compound results in increased expression of SOD1 mRNA] (PMID 38311157)
- 2-methyl-2H-pyrazole-3-carboxylic acid (2-methyl-4-o-tolylazophenyl)amide inhibits the reaction [the compound results in increased expression of SOD2 mRNA] (PMID 38311157)
- Acetylcysteine inhibits the reaction [the compound results in increased expression of SOD2 mRNA] (PMID 38311157)
- Acetylcysteine inhibits the reaction [the compound results in increased phosphorylation of TP53 protein] (PMID 38311157)

Effects on cell and tissue processes:
- 2-methyl-2H-pyrazole-3-carboxylic acid (2-methyl-4-o-tolylazophenyl)amide inhibits the reaction [[the compound results in increased cellular response to oxidative stress] which results in increased abundance of 8-Hydroxy-2'-Deoxyguanosine], in Embryo, Nonmammalian, Heart (PMID 38311157)
- Acetylcysteine inhibits the reaction [[the compound results in increased cellular response to oxidative stress] which results in increased abundance of 8-Hydroxy-2'-Deoxyguanosine], in Embryo, Nonmammalian, Heart (PMID 38311157)
- AHR2 affects the reaction [[the compound results in increased cellular response to oxidative stress] which results in increased abundance of 8-Hydroxy-2'-Deoxyguanosine], in Embryo, Nonmammalian, Heart (PMID 38311157)
- [the compound results in increased cellular response to oxidative stress] which results in increased abundance of 8-Hydroxy-2'-Deoxyguanosine, in Embryo, Nonmammalian, Heart (PMID 38311157)
- the compound results in decreased digestive tract development, in Embryo, Nonmammalian, Intestines (PMID 37182464)
- the compound affects exploration behavior (PMID 37406704)
- the compound results in increased habituation (PMID 37406704)
- 2-methyl-2H-pyrazole-3-carboxylic acid (2-methyl-4-o-tolylazophenyl)amide inhibits the reaction [the compound results in decreased heart contraction], in Embryo, Nonmammalian, Heart (PMID 38311157)
- Acetylcysteine inhibits the reaction [the compound results in decreased heart contraction], in Embryo, Nonmammalian, Heart (PMID 38311157)
- the compound results in decreased heart contraction, in Embryo, Nonmammalian, Heart (PMID 38311157)
- the compound results in increased heart contraction, in Heart (PMID 37406704)
- the compound affects locomotion involved in locomotory behavior (PMID 37406704)
- the compound results in decreased motor behavior (PMID 35588826)
- the compound results in increased negative regulation of heart rate, in Embryo, Nonmammalian, Heart (PMID 37182464)
- the compound affects neurotransmitter metabolic process (PMID 37406704)
- [the compound affects neurotransmitter metabolic process] which results in increased abundance of Acetylcholine (PMID 37406704)
- [the compound affects neurotransmitter metabolic process] which results in increased abundance of Epinephrine (PMID 37406704)
- [the compound affects neurotransmitter metabolic process] which results in increased abundance of Norepinephrine (PMID 37406704)
- [the compound affects neurotransmitter metabolic process] which results in increased abundance of Serotonin (PMID 37406704)
- 2-methyl-2H-pyrazole-3-carboxylic acid (2-methyl-4-o-tolylazophenyl)amide inhibits the reaction [the compound results in increased positive regulation of apoptotic process], in Embryo, Nonmammalian, Heart (PMID 38311157)
- 2-phenylacetylenesulfonamide inhibits the reaction [the compound results in increased positive regulation of apoptotic process], in Embryo, Nonmammalian, Heart (PMID 38311157)
- Acetylcysteine inhibits the reaction [the compound results in increased positive regulation of apoptotic process], in Embryo, Nonmammalian, Heart (PMID 38311157)
- the compound results in increased positive regulation of apoptotic process, in Embryo, Nonmammalian, Heart (PMID 38311157)
- 2-methyl-2H-pyrazole-3-carboxylic acid (2-methyl-4-o-tolylazophenyl)amide inhibits the reaction [the compound results in increased positive regulation of extrinsic apoptotic signaling pathway], in Embryo, Nonmammalian, Heart (PMID 38311157)
- 2-phenylacetylenesulfonamide inhibits the reaction [the compound results in increased positive regulation of extrinsic apoptotic signaling pathway], in Embryo, Nonmammalian, Heart (PMID 38311157)
- Acetylcysteine inhibits the reaction [the compound results in increased positive regulation of extrinsic apoptotic signaling pathway], in Embryo, Nonmammalian, Heart (PMID 38311157)
- AHR2 affects the reaction [the compound results in increased positive regulation of extrinsic apoptotic signaling pathway], in Embryo, Nonmammalian, Heart (PMID 38311157)
- the compound results in increased positive regulation of extrinsic apoptotic signaling pathway, in Embryo, Nonmammalian, Heart (PMID 38311157)
- the compound results in increased positive regulation of neutrophil activation, in Embryo, Nonmammalian, Neutrophils (PMID 37182464)
- 2-methyl-2H-pyrazole-3-carboxylic acid (2-methyl-4-o-tolylazophenyl)amide inhibits the reaction [[the compound results in increased positive regulation of reactive oxygen species biosynthetic process] which results in increased abundance of Reactive Oxygen Species], in Embryo, Nonmammalian, Heart (PMID 38311157)
- Acetylcysteine inhibits the reaction [[the compound results in increased positive regulation of reactive oxygen species biosynthetic process] which results in increased abundance of Reactive Oxygen Species], in Embryo, Nonmammalian, Heart (PMID 38311157)
- AHR2 affects the reaction [[the compound results in increased positive regulation of reactive oxygen species biosynthetic process] which results in increased abundance of Reactive Oxygen Species], in Embryo, Nonmammalian, Heart (PMID 38311157)
- [the compound results in increased positive regulation of reactive oxygen species biosynthetic process] which results in increased abundance of Reactive Oxygen Species, in Embryo, Nonmammalian, Heart (PMID 38311157)
- the compound affects regulation of circadian sleep/wake cycle, wakefulness (PMID 37406704)
- the compound results in decreased swimming behavior (PMID 35588826)

Compound: N-(1,3-dimethylbutyl)-N'-phenyl-p-phenylenediamine quinone (MeSH C000729973)
